# squid
KEGG ortholog K03102
Symbol: SQD

Pathways:
* Dorso-ventral axis formation (map04320)

Functional classification:
* KEGG Orthology (KO) > Brite Hierarchies > Protein families: genetic information processing > Messenger RNA biogenesis
* KEGG Orthology (KO) > Brite Hierarchies > Protein families: genetic information processing > Spliceosome
* Messenger RNA biogenesis > Eukaryotic type > mRNA surveillance and transport factors > Factors involved in mRNA localization > Trans-acting binding proteins
* Spliceosome > Other splicing related proteins > Spliceosome associated proteins (SAPs) > hnRNP proteins

Genes in model organisms:
* Drosophila melanogaster (fruit fly): sqd
* Caenorhabditis elegans (nematode): sqd-1

References:
* Kelley RL. Initial organization of the Drosophila dorsoventral axis depends on an RNA-binding protein encoded by the squid gene. Genes Dev 7:948-60 (1993) PMID:7684991
